# gallate:oxygen oxidoreductase
KEGG reaction R09565

Equation
Gallate + Oxygen <=> (1E)-4-Oxobut-1-ene-1,2,4-tricarboxylate

Compounds
- Oxygen (C00007, O2)
- Gallate (C01424, C7H6O5)
- (1E)-4-Oxobut-1-ene-1,2,4-tricarboxylate (C04434, C7H6O7)

Substrate-product pairs
- Gallate / (1E)-4-Oxobut-1-ene-1,2,4-tricarboxylate (RC02567)

Pathways
- Aminobenzoate degradation (map00627)
- Microbial metabolism in diverse environments (map01120)

Enzymes
- gallate dioxygenase (EC 1.13.11.57)
- protocatechuate 4,5-dioxygenase (EC 1.13.11.8)

Orthologs
- gallate dioxygenase (desB, galA, K04099)
- protocatechuate 4,5-dioxygenase, alpha chain (ligA, K04100)
- protocatechuate 4,5-dioxygenase, beta chain (ligB, K04101)
